(GlcNAc)1 (LIdoA)1
KEGG glycan G09932

## Properties
* Mass: 397.3
* Composition: (GlcNAc)1 (LIdoA)1

## Cross-references
* CCSD
* :
* 41417
* 48092
* 50664
* GlyTouCan:
* G35470LT
* JCGGDB:
* JCGG-STR015040
